# CD2AP
Organism: Homo sapiens
Identifier: Q9Y5K6
Protein name: CD2-associated protein

Regulation collected from pathway and interaction resources:
FYN (Tyrosine-protein kinase Fyn) acts on CD2AP [DOMINO, HPRD, PhosphoPoint, SPIKE; PMID 17474147, 10339567, 16713569]
HCK (Tyrosine-protein kinase HCK) acts on CD2AP [HPRD, PhosphoPoint, SPIKE; PMID 12029088, 17145710]
CREB1 (Cyclic AMP-responsive element-binding protein 1) activates CD2AP [SPIKE; PMID 18396147]
FAM83G (Scaffolding CK1 anchoring protein G) activates CD2AP [SIGNOR; PMID 29175910]
SP1 (Transcription factor Sp1) activates CD2AP [SPIKE; PMID 18396147]
SRC (Proto-oncogene tyrosine-protein kinase Src) acts on CD2AP [HPRD, PhosphoPoint; PMID 10339567]
YES1 (Tyrosine-protein kinase Yes) acts on CD2AP [HPRD, PhosphoPoint; PMID 10339567]
SP1 (Transcription factor Sp1) induces transcription of CD2AP [ExTRI, GEREDB, TRRUST, DoRothEA confidence D; PMID 18396147, 21604172]
AR (Androgen receptor) regulates transcription of CD2AP [HTRIdb; PMID 20610535]
CREB1 (Cyclic AMP-responsive element-binding protein 1) induces transcription of CD2AP [ExTRI, GEREDB, NTNU.Curated; PMID 18396147]
E2F1 (Transcription factor E2F1) induces transcription of CD2AP [ExTRI, NTNU.Curated, PAZAR, Pavlidis2021, SIGNOR, TRRUST, DoRothEA confidence A; PMID 22880102]
LMX1B (LIM homeobox transcription factor 1-beta) induces transcription of CD2AP [TRRUST, DoRothEA confidence D; PMID 11956244]
SP3 (Transcription factor Sp3) induces transcription of CD2AP [ARACNe-GTEx, ExTRI, TRRUST, DoRothEA confidence A; PMID 21604172]
Binding partners, no direction known: ABL1 [DOMINO, SPIKE; PMID 17474147]; CAPZA1 [ELM, HINT, HPRD, LMPID; PMID 12690097, 16707503, 20357771, 20625546, 26412145, 32133840, 33961781]; CAPZA2 [HINT, LMPID; PMID 26496610, 33961781, 12690097, 16707503]; CAPZB [ELM, HINT, LMPID; PMID 12690097, 16707503, 20357771, 20625546, 26412145, 32133840, 33961781, 35271311]; CBL [BioGRID, DOMINO, ELM, HINT, HPRD, IntAct, LMPID, Lit-BM-17, SPIKE; PMID 17188587, 11067845, 10679202, 11071869, 12874286, 16228008, 19268472, 12559036, 12618476, 15128873, 17020880, 12672817, 17072306, 22706086, 25036637, 25872741]; CBLB [ELM, HINT, IntAct, LMPID, Lit-BM-17; PMID 12177062, 12874286, 16228008, 17020880, 19268472, 23663663]; CD2 [DOMINO, ELM, HINT, HPRD, IntAct, LMPID, Lit-BM-17, SPIKE, Wang; PMID 9741631, 12690097, 17020880, 23663663, 12618476]; CD2AP [HINT, HPRD; PMID 10339567, 17020880, 26296892]; GRB2 [HINT, HPRD, IntAct, Lit-BM-17; PMID 21706016, 10339567, 21988832, 19380743]; GZMB [HINT, InnateDB; PMID 17283187, 19103589]; MVB12A [ELM, HPRD; PMID 16895919]; NPHS1 [HPRD, Wang; PMID 10997929]; NPHS2 [HPRD, Wang; PMID 11733557]; PDCD6IP [ELM, HPRD, SPIKE; PMID 26296892, 17853893]; PIK3R1 [ELM, HPRD; PMID 31723006, 10339567]; PKD2 [HPRD, TRIP; PMID 10913159]; PSTPIP1 [HPRD, NetPath, SPIKE, Wang; PMID 12530983]; RAB4A [HPRD, Lit-BM-17; PMID 12559036]; RIN3 [ELM, HINT; PMID 26296892]; SH3KBP1 [BioGRID, IntAct; PMID 17606992, 31413325]; SOS1 [HPRD, SPIKE; PMID 14679214, 17145710]; SOS2 [HPRD, SPIKE; PMID 14679214, 17145710]

Intercellular roles and location: ecm, intracellular
NetPath pathways: T Cell Receptor (TCR)